Regulon: BC5402 regulon
Organism: Bacillus cereus ATCC 14579
Source: RegPrecise 3
Regulator type: Transcription factor
Regulation mode: repressor
Size: 2 genes in 2 operons
Method: comparative genomics reconstruction; positions are relative to the first gene's start codon
Regulator family: LacI
Regulator locus tag: BC5402
Regulog: BC5402 - Bacillales

Regulated operons:
Operon BC5403
  Site: ACCTGGTAAGCTTTCCACAA at -63 (score 6.5)
  BC5403: Predicted integral membrane protein
Operon BC5402
  Site: TTGTGGAAAGCTTACCAGGT at -54 (score 6.5)
  BC5402: Predicted transcriptional regulator, LacI family
